Ankrah2021 - Genome scale metabolic model of Drosophila gut microbe Lactobacillus brevis (BioModels MODEL2002040005): Aminosugar and nucleotide sugar metabolism
Organism: Levilactobacillus brevis
6 reactions and 5 genes.

1. N-acetylglucosamine-6-phosphate deacetylase (AGDC), EC 3.5.1.25
   N-Acetyl-D-glucosamine 6-phosphate + H2O <-> Acetate + D-Glucosamine 6-phosphate  (cytoplasm)
   Genes: LbDm2_0437

2. N-acetyl-D-mannosamine kinase (AMANK), EC 2.7.1.60
   N-Acetyl-D-mannosamine + ATP -> N-Acetyl-D-mannosamine 6-phosphate + ADP + H+  (cytoplasm)
   Genes: LbDm2_2316 or LbDm2_2316 or LbDm2_2316

3. Glucose 1 phosphate thymidylyltransferase (G1PTMT), EC 2.7.7.24
   dTTP + D-Glucose 1-phosphate + H+ -> dTDPglucose + Diphosphate  (cytoplasm)
   Genes: LbDm2_0539

4. DTDPglucose 4,6-dehydratase (TDPGDH), EC 4.2.1.46
   dTDPglucose -> dTDP-4-dehydro-6-deoxy-D-glucose + H2O  (cytoplasm)
   Genes: LbDm2_0805

5. DTDP-4-dehydrorhamnose 3,5-epimerase (TDPDRE), EC 5.1.3.13
   dTDP-4-dehydro-6-deoxy-D-glucose <-> dTDP-4-dehydro-6-deoxy-L-mannose  (cytoplasm)

6. UDP-N-acetylglucosamine 2-epimerase (UAG2E), EC 5.1.3.14
   UDP-N-acetyl-D-glucosamine <-> UDP-N-acetyl-D-mannosamine  (cytoplasm)
   Genes: LbDm2_0868